# 5'-nucleotidase (Cytosolic purine 5'-nucleotidase, nt5c2, UniProt Q6DKB0)

Organism: Xenopus laevis
Cofactors: Magnesium
EC: 3.1.3.5

## Reactions catalysed
nicotinate β-D-ribonucleotide + Water => Nicotinate D-ribonucleoside + Phosphate
Nicotinamide ribotide + Water => Nicotinamide riboside + Phosphate

## Function
May have a critical role in the maintenance of a constant composition of intracellular purine/pyrimidine nucleotides in cooperation with other nucleotidases. Preferentially hydrolyzes inosine 5'-monophosphate (IMP) and other purine nucleotides (By similarity).